RHEA:39055: 22-hydroxydocosanoate + reduced [NADPH--hemoprotein reductase] + O2 = 22-oxodocosanoate + oxidized [NADPH--hemoprotein reductase] + 2 H2O + H(+)

Left side:
- 22-hydroxydocosanoate: CHEBI:76304; formula C22H43O3, charge -1; SMILES O=C([O-])CCCCCCCCCCCCCCCCCCCCCO
- reduced [NADPH--hemoprotein reductase]: GENERIC:11964; reactive part FMNH2 (CHEBI:57618)
- O2 [dioxygen]: CHEBI:15379; formula O2, charge 0; SMILES O=O
Right side:
- 22-oxodocosanoate: CHEBI:76298; formula C22H41O3, charge -1; SMILES O=CCCCCCCCCCCCCCCCCCCCCC(=O)[O-]
- oxidized [NADPH--hemoprotein reductase]: GENERIC:11965; reactive part FMN (CHEBI:58210)
- H(+) [hydron]: CHEBI:15378; formula H, charge 1; SMILES [H+]
- 2 x H2O [water]: CHEBI:15377; formula H2O, charge 0; SMILES O
Reaction SMILES (left to right): O=C([O-])CCCCCCCCCCCCCCCCCCCCCO.CC1=C(C)C=C2C(=C1)NC1=C(NC(=O)NC1=O)N2C[C@H](O)[C@H](O)[C@H](O)COP(=O)([O-])[O-].O=O>>O=CCCCCCCCCCCCCCCCCCCCCC(=O)[O-].CC1=C(C)C=C2C(=C1)/N=C1/C(=O)[N-]C(=O)N=C1N2C[C@H](O)[C@H](O)[C@H](O)COP(=O)([O-])[O-].[H]O[H].[H]O[H].[H+]
Status: approved, chemically balanced.
Specific form of: an omega-hydroxy fatty acid + reduced [NADPH--hemoprotein reductase] + O2 = an omega-oxo fatty acid + oxidized [NADPH--hemoprotein reductase] + 2 H2O + H(+) (RHEA:40123)

Enzymes curated in Swiss-Prot (3 proteins, 1 organisms):
- Homo sapiens (Human): CYP4F2, Cytochrome P450 4F2 (P78329; physiological direction left-to-right; experimental; PMID:18182499); CYP4A11, Cytochrome P450 4A11 (Q02928; physiological direction left-to-right; experimental; PMID:18182499); CYP4F3, Cytochrome P450 4F3 (Q08477; physiological direction left-to-right; experimental; PMID:18182499)

Literature: PMID:18182499, PMID:15716582
